RGS9: pathway-derived functional interactions
Reactome functional interaction network. Organism: Homo sapiens.

- RGS9 acts on [activation, catalysis] GNAT1.
- RGS9 acts on [activation] GNAT2, PDE6A, PDE6B, PDE6C, PDE6G, PDE6H.
- RGS9 acts on [catalysis, same complex, shared input] GNAI1, GNAI2, GNAI3.
- RGS9 acts on [catalysis] GNAO1.
- RGS9 is acted on by [catalysis] PRKCA, PRKCQ.
- RGS9 is functionally linked, without direction, to [same complex, shared input] CCT2, CCT3, CCT4, CCT5, CCT6A, CCT7, CCT8, GNAT3, GNB5, TCP1.
- RGS9 is functionally linked, without direction, to [same complex] RGS9BP.